Working model for AICAR-mediated regulation of hepatic Fet-A expression
AMP activated kinase negatively regulates hepatic Fetuin-A via p38 MAPK-C/EBPβ/E3 Ubiquitin Ligase Signaling pathway. Vishal Kothari, et al. PLoS One. 2022;17(5):e0266472. PMC9075660, F6

Metformin or AICAR increases the phosphorylation of AMPK, which activates p38 MAPK. As a result, AMPK-p38MAPK signaling suppresses high-glucose induced Fet-A expression either by increasing proteasomal degradation and/or by decreasing hepatic expression of C/EBP beta.

Text mining of the figure suggests these Homo sapiens genes: MAPK1, MAPK3, COMP, MAPK14, ATIC, PRKAA1, PRKAA2, PRKAB1, PRKAB2, PRKAG1, PRKAG2, PRKAG3, MAPK11, MAPK12, MAPK13, MAPK8, MAPK9, MAPK10, CRK, AIMP2, GRAP2, AHSA1, POLDIP2, CEBPB
